One subsystem of iYL1228, a genome-scale metabolic model of Klebsiella pneumoniae subsp. pneumoniae MGH 78578: 5 reactions and 8 genes.

reaction | equation | compartment | EC | gene rule | PMID
Methylglyoxal synthase | Dihydroxyacetone phosphate => Methylglyoxal + Phosphate | cytosol | 4.2.3.3 | mgsA [KPN_00992] | -
Aldose reductase (methylglyoxal) | H+ + Methylglyoxal + NADPH => Acetol cytosol + NADP+ | cytosol | 1.1.1.- | yeaE [KPN_01195] or yghZ [KPN_02741] or dkgB [KPN_00221] or dkgA [KPN_03432] | -
D-Lactaldehyde:NAD+ 1-oxidoreductase | H+ + Methylglyoxal + NADH => D-Lactaldehyde + NAD+ | cytosol | 1.1.1.79, 1.1.1.78 | gldA [KPN_04241] | -
Lactoylglutathione lyase | Reduced glutathione + Methylglyoxal => (R)-S-Lactoylglutathione | cytosol | 4.4.1.5 | gloA [KPN_01990] | -
Hydroxyacylglutathione hydrolase | H2O + (R)-S-Lactoylglutathione => Reduced glutathione + H+ + D-Lactate | cytosol | 3.1.2.6 | gloB [KPN_00227] | -

Genes: yeaE, yghZ, dkgB, dkgA, gloB, gldA, mgsA, gloA

Subsystem: Methylglyoxal Metabolism